Relations of Homo sapiens MAP3K7 in PhosphoSitePlus, through Pathway Commons

MAP3K7 changes the state of IKBKB [PMID 8638164, 9346484, 9430227, 9744859, 10022904, 10094049 and 86 more].
MAP3K7 controls phosphorylation of ATAT1 [PMID 29703898]; CDC25C [PMID 7982962, 9278511, 9278512, 9543386, 9836640, 10681541 and 70 more]; E2F1 [PMID 8087847, 20616879, 26724859, 27903963, 27935805, 29264472 and 3 more]; EEF1A1 [PMID 21712546, 22424773, 23749302, 24719451, 27482120]; EIF4B [PMID 23312004, 24719451, 27251275, 27281782, 27482120]; FLNA [PMID 23312004, 25159151, 27251275, 27482120]; GAPVD1 [PMID 21712546, 25850435, 27482120]; HDAC4 [PMID 10869435, 10958686, 16980613, 18509061, 20068231, 20363803 and 17 more]; HDAC5 [PMID 11081517, 16980613, 18184930, 18332134, 18509061, 18951085 and 26 more]; HDAC7 [PMID 15623513, 16980613, 18509061, 18617643, 21406692, 21413766 and 19 more]; HIPK2 [PMID 15082531, 15592455, 16464493, 16946300, 17016520, 17360941 and 54 more]; HNRNPA2B1 [PMID 17287340, 23186163, 23312004, 27251275, 27482120]; HSP90B1 [PMID 21712546, 27482120]; IKBKB [PMID 8638164, 9346484, 9744859, 10022904, 10094049, 10195894 and 74 more]; KSR1 [PMID 12941695, 18220336, 18669648, 19276368, 19369195, 19648646 and 27 more]; LDHA [PMID 27482120]; PKP2 [PMID 12941695, 18180459, 21983960, 22251793, 23186163, 24719451 and 1 more]; POLD2 [PMID 27482120]; PRKAA2 [PMID 12391032, 12413941, 15312046, 15371448, 15465812, 15967841 and 131 more]; PTPN3 [PMID 9341175, 18669648, 20071362, 20363803, 22424773, 22496350 and 14 more]; RAB1A [PMID 20736484, 22617229, 23186163, 23312004, 24719451, 27251275 and 2 more]; RAB8A [PMID 23312004, 27251275, 30709905, 31292254, 32017888, 32227113 and 5 more]; RBMX [PMID 21406692, 27482120]; TAB1 [PMID 22216226]; TNFAIP8L2 [PMID 27251275, 32188758].
MAP3K7 controls phosphorylation of TUBA1B [PMID 17855441, 19691289, 20363803, 20860994, 21406692, 21712546 and 10 more]; TUBB [PMID 21712546, 23911959, 24117733, 27482120].